Organism: Escherichia coli K-12
EC: 2.6.1.42
Copies in the complex: 6

## Function
Involved in catalytic activity. Acts on leucine, isoleucine and valine.

## Reactions catalysed
Ketoleucine + L-Glutamic acid => Oxoglutaric acid + L-Leucine
3-Methyl-2-oxovaleric acid + L-Glutamic acid => Oxoglutaric acid + L-Isoleucine

Enzyme or complex: branched-chain amino-acid aminotransferase (Branched-chain-amino-acid aminotransferase, ilvE, UniProt P0AB80)